Caption: Sulfate assimilation leading to glutathione and phytochelatin synthesis is critical for cadmium and arsenite resistance in S. pombe. The diagram illustrates the biochemical pathway starting with sulfate and leading to cysteine biosynthesis, formation of glutathione and phytochelatin, and chelation of arsenic and cadmium by these cysteine-rich peptides. All genes of this pathway were identified in the arsenic and cadmium functional profiling screens, with the exception of three genes indicated by an asterisk (sir1, met10, and gcs1) that were absent from the deletome library used in these studies. These three genes were previously shown to be critical for cadmium resistance ().
Paper: Global Fitness Profiling Identifies Arsenic and Cadmium Tolerance Mechanisms in Fission Yeast. Lan Guo, et al. G3 (Bethesda). 2016 Oct;6(10):3317-3333. PMC5068951, F2
Pathway figure: Sulfate assimilation leading to glutathione and phytochelatin synthesis is critical for cadmium and arsenite resistance in S
